Isobutyryl-CoA dehydrogenase, mitochondrial (gene ACAD8, UniProt Q9UKU7, HMDBP05273, locus 11q25); also called ACAD-8, ARC42, Activator-recruited cofactor 42 kDa component, Acyl-CoA dehydrogenase family member 8

Organism: Homo sapiens
EC: 1.3.8.5
Location: Mitochondrion
General function: Involved in acyl-CoA dehydrogenase activity
Specific function: Has very high activity toward isobutyryl-CoA. Is an isobutyryl-CoA dehydrogenase that functions in valine catabolism. Plays a role in transcriptional coactivation within the ARC complex.
Domains: Acyl-CoA_dh_1 (PF00441), Acyl-CoA_dh_M (PF02770), Acyl-CoA_dh_N (PF02771)

Reactions
Isobutyryl-CoA+ETF = methylacrylyl-CoA+reduced ETF (experimental data)
Isobutyryl-CoA+Acceptor = Methacrylyl-CoA+Reduced acceptor (experimental data; R02661)

Associated metabolites
3a,7a,12a-Trihydroxy-5b-cholestanoyl-CoA; 3a,7a,12a,24-Tetrahydroxy-5b-cholestanoyl-CoA; 3a,7a-Dihydroxy-5b-cholest-24-enoyl-CoA; 3a,7a-Dihydroxy-5b-cholestanoyl-CoA; FAD; Isobutyryl-CoA; Palmityl-CoA; Heptadecanoyl CoA; Stearoyl-CoA; Eicosanoyl-CoA; Acetyl-CoA; Propionyl-CoA; Butyryl-CoA; Pentanoyl-CoA; Heptanoyl-CoA; Octanoyl-CoA; Nonanoyl-CoA; Decanoyl-CoA (n-C10:0CoA); Undecanoyl-CoA; Lauroyl-CoA; Tetracosanoyl-CoA; Crotonoyl-CoA; Glutaconyl-CoA; trans-2-Hexenoyl-CoA; (2E)-Octenoyl-CoA; (2E)-Decenoyl-CoA; (2E)-Tetradecenoyl-CoA; 3Z-dodecenoyl-CoA; (2E)-Dodecenoyl-CoA; 2-Methylhexanoyl-CoA; Isovaleryl-CoA; Pristanoyl-CoA; 2-Methylbutyryl-CoA; Acrylyl-CoA; (2E)-Hexadecenoyl-CoA; trans-Octadec-2-enoyl-CoA; Hexanoyl-CoA; Methacrylyl-CoA

Pathways
2-Methyl-3-Hydroxybutryl CoA Dehydrogenase Deficiency (SMP00137); 3-Hydroxy-3-Methylglutaryl-CoA Lyase Deficiency (SMP00138); 3-hydroxyisobutyric acid dehydrogenase deficiency (SMP00521); 3-hydroxyisobutyric aciduria (SMP00522); 3-Methylcrotonyl Coa Carboxylase Deficiency Type I (SMP00237); 3-Methylglutaconic Aciduria Type I (SMP00139); 3-Methylglutaconic Aciduria Type III (SMP00140); 3-Methylglutaconic Aciduria Type IV (SMP00141); Beta-Ketothiolase Deficiency (SMP00173); Isobutyryl-coa dehydrogenase deficiency (SMP00523); Isovaleric acidemia (SMP00524); Isovaleric Aciduria (SMP00238); L-valine degradation; Maple Syrup Urine Disease (SMP00199); Methylmalonate Semialdehyde Dehydrogenase Deficiency (SMP00384); Methylmalonic Aciduria (SMP00200); Propionic Acidemia (SMP00236); Valine, leucine and isoleucine degradation (map00280); Valine, leucine and isoleucine degradation (map00280)

Gene Ontology
Biological process: valine catabolic process; transcription, DNA-dependent; regulation of transcription, DNA-dependent; lipid metabolic process; cellular nitrogen compound metabolic process; branched-chain amino acid catabolic process
Cellular component: mitochondrial matrix
Function: catalytic activity; adenyl nucleotide binding; oxidoreductase activity; fad or fadh2 binding; oxidoreductase activity, acting on the ch-ch group of donors; acyl-coa dehydrogenase activity; purine nucleoside binding; nucleoside binding; binding
Molecular function: acyl-CoA dehydrogenase activity; flavin adenine dinucleotide binding
Process: metabolic process; oxidation reduction

References
PMID 14702039, PMID 15489334, PMID 11013134, PMID 10235267, PMID 10524212, PMID 14752098, PMID 12359132, PMID 15505379, PMID 16857760